SARS-CoV-1 activates/modulates innate immune responses (part 2 of 2)

Organism: Homo sapiens
Source: Reactome R-HSA-9692916

Part of: SARS-CoV-1-host interactions

Steps, following the curated links (steps without a link are placed after those that make their inputs), 30 in all:

Step 20. SARS-CoV-1 N protein binds TRIM25
Inputs: N(2-422) + TRIM25
Outputs: N:TRIM25
Takes place in: cytosol
Antiviral innate immune response receptor RIG-I (also known as retinoic acid-inducible gene I protein RIG-1 or DDX58) directly recognizes and binds to viral 5′-PPP RNA and short dsRNA, which are found in cells infected with a variety of RNA viruses, through its helicase and repressor domain (Kato H et al. 2006). After recognition, the N-terminal caspase recruitment domains (CARDs) of DDX58 (RIG-1) are modified by ubiquitin. The ubiquitination is mediated by the E3 ubiquitin ligase tripartite motif protein 25 (TRIM25). The severe acute respiratory syndrome coronavirus type 1 (SARS-CoV-1) N protein binds to the SPla and the ryanodine receptor (SPRY) domain of TRIM25 in human embryonic kidney 293T (HEK293T) cells expressing Flag-TRIM25 and green fluorescent protein (GFP)-tagged full-length or truncated viral N protein (Hu Y et al. 2017). The viral N protein inhibited TRIM25-mediated DDX58 ubiquitination upon coexpression in HEK293T cells in a dose-dependent manner (Hu Y et al. 2017). Further, an in situ proximity ligation assay (PLA) followed by confocal microscopy demonstrated that the interaction between endogenous DDX58 and TRIM25 was decreased by exogenous SARS-CoV-1 N protein expressed in HeLa cells. SARS-CoV-1 N protein suppressed type I IFN production in Sendai virus (SeV)-infected human alveolar basal epithelial (A549) and HEK293T cells. Further, SARS-CoV-1 replication in A549 and human bronchial epithelium Calu-3 cells was increased by overexpression of the full-length N protein but not the N-terminal amino acids 1 to 361, which could not interact with TRIM25. Middle East respiratory syndrome CoV (MERS-CoV) N protein also interacted with TRIM25 and inhibited RIG-I signaling (Hu Y et al. 2017). These data suggest that SARS-CoV-1 N protein interferes with the association between TRIM25 and DDX58 (RIG-1) to suppress type I IFN production.
Where:
  N:TRIM25 = complex of N(2-422), TRIM25
References, PMID: 16625202, 28148787

Step 21. SARS-CoV-1 3a binds TRAF3 within NLRP3 inflammasome
Inputs: NLRP3 oligomer:MAVS:TRAF3:PYCARD [mitochondrial outer membrane] + Protein 3a [cytosol]
Outputs: 3a:NLRP3 oligomer:MAVS:TRAF3:PYCARD [mitochondrial outer membrane]
Severe acute respiratory syndrome coronavirus type 1 (SARS‑CoV‑1) open reading frame 3a (orf3a or 3a) protein activates the NLRP3 inflammasome in human cells (Siu KL et al. 2019). Viral 3a contains a tumor necrosis factor (TNF) receptor‑associated factor (TRAF)‑binding motif, PLQAS, located at aa 36‑40. The viral 3a protein was shown to interact with endogenous TRAF3 and Apoptosis‑associated Speck‑like protein containing a CARD (ASC, PYCARD) in 3a‑expressing human monocytic THP‑1 cells. Similar results were obtained in human embryonic kidney 293 (HEK293) cells ectopically expressing differentially tagged viral 3a, PYCARD (ASC) or TRAF3 proteins. In addition, orf3a colocalized with TRAF3 and ASC in discrete punctate structures in the cytoplasm of human lung adenocarcinoma A549 cells derived from alveolar basal epithelium (Siu KL et al. 2019). The data suggest that viral 3a promotes NLRP3 inflammasome activation by interaction with both TRAF3 and PYCARD (ASC) to facilitate TRAF3‑mediated K63‑linked polyubiquitination of PYCARD, leading to the formation of PYCARD (ASC) specks (Siu KL et al. 2019). In addition, 3a promoted TRAF3‑mediated ubiquitination of p105, leading to NF‑κappaB‑induced transcription of pro‑IL‑1β, and thus providing signal 1 for NLRP3 inflammasome activation (Siu KL et al. 2019).
Where:
  NLRP3 oligomer:MAVS:TRAF3:PYCARD = complex of NLRP3 oligomer:MAVS:TRAF3, PYCARD
  NLRP3 oligomer:MAVS:TRAF3 = complex of NLRP3 oligomer, NLRP3:MAVS:TOMM70
  NLRP3:MAVS:TOMM70 = complex of NLRP3, MAVS:TOMM70
  MAVS:TOMM70 = complex of MAVS, TOMM70
  Protein 3a: with O-glycosyl-L-threonine
  3a:NLRP3 oligomer:MAVS:TRAF3:PYCARD = complex of NLRP3 oligomer:MAVS:TRAF3:PYCARD, Protein 3a
References, PMID: 31034780

Step 22. SARS-CoV-1 nsp3 binds to IRF3
Inputs: IRF3 + nsp3
Outputs: IRF3:nsp3
Takes place in: cytosol
Besides its main deubiquitinase activity as part of the viral replication-transcription complex, SARS-CoV-1 papain-like protease (PLpro, nsp3) also binds directly to IRF3, inhibiting IRF3 phosphorylation and subsequent dimerization, nuclear translocation, and activation of expression of IRF-3 target genes (Devaraj et al, 2007; Chen et al, 2014). This binding probably happens in cytosol, where nascent IRF3 is localized.
Where:
  nsp3 = any of PL-PRO (1a), PL-PRO (rep)
  IRF3:nsp3 = complex of IRF3, nsp3
References, PMID: 17761676
Follows, from another pathway: nsp3 cleaves nsp1-4 (in Maturation of replicase proteins)

Step 23. SARS-CoV-1 8b binds to IRF3
Inputs: 8b + IRF3
Outputs: IRF3:8b
Takes place in: cytosol
SARS-CoV-1 protein 8b binds to Interferon regulatory factor 3 (IRF3), inhibiting subsequent IRF3 dimerization and activation of the expression of IRF3 target genes. Additionally it appears that 8b can act on IRF3 at step(s) downstream of its activation (Wong et al, 2018).
Where:
  IRF3:8b = complex of 8b, IRF3
References, PMID: 29294448

Step 24. SARS-CoV-1 6 binds to NPIPB3
Inputs: 6(1-63) [cytosol] + NPIPB3 [nuclear envelope]
Outputs: NPIPB3:6 [nuclear envelope]
Severe acute respiratory syndrome coronavirus type 1 (SARS-CoV-1) open reading frame 6 protein (6) antagonizes type I interferon (IFN) production and signaling pathways by blocking nuclear import of signal transducer and activator of transcription 1-alpha/beta (STAT1) (Kopecky‑Bromberg SA et al. 2007; Frieman M et al. 2007). SARS-CoV-1 6 was found to bind to the C-terminal domain of nuclear pore complex-interacting protein family member B3 (NPIPB3) in vitro (Huang SH et al. 2017). Confocal imaging revealed a close co-localization of the viral 6 protein with NPIPB3 in human promonocyte HL-CZ cells. The dual luciferase reporter assay, STAT1 subcellular localization, and Western blotting analysis suggest that the interaction of SARS CoV 6 and NPIPB3 reduced the antagonistic effect of SARS-CoV 6 in HL-CZ cells expressing single or both of 6 and NPIPB3 (Huang SH et al. 2017).
Where:
  NPIPB3:6 = complex of 6(1-63), NPIPB3
References, PMID: 17108024, 17596301, 26320399

Step 25. dsRNA binds to MDA5
Inputs: SARS-CoV-1 dsRNA intermediates:RTC [double membrane vesicle viral factory outer membrane] + MDA5:DAK [cytosol]
Outputs: SARS-CoV-1 dsRNA intermediates:IFIH1 [double membrane vesicle viral factory outer membrane] + TKFC [cytosol]
Inhibitors (-): RTC [double membrane vesicle viral factory outer membrane] (active unit: nsp15 hexamer, pp1ab-nsp16 (rep)(6776-7073), pp1ab-nsp14 (rep)(5903-6429))
This severe acute respiratory syndrome coronavirus 1 (SARS-CoV-1) event is manually inferred from the SARS-CoV-2 event of IFIH1-mediated sensing of viral dsRNA.
Coronaviruses (CoVs) are positive-sense RNA viruses that replicate in the interior of double membrane vesicles in the cytoplasm of infected cells (Stertz et al. 2007; Knoops K et al. 2008). The replication strategy of CoVs can generate double-stranded RNA (dsRNA) intermediates, that may act as pathogen-associated molecular patterns (PAMPs) recognized by cytoplasmic pattern recognition receptor (PRR) such as interferon-induced helicase C domain-containing protein 1 (IFIH1, MDA5). Upon sensing long dsRNA species, IFIH1 binds to the caspase activation and recruitment domain (CARD) of mitochondrial antiviral-signaling protein (MAVS, IPS-1) leading to activation of the type I interferon (IFN)-mediated antiviral response. Knockdown by siRNA/shRNA and CRISPR/Cas9 genetic ablation showed that IFIH1 senses SARS-CoV-2 infection in human adenocarcinoma-derived lung epithelial Calu-3 cells (Sampaio NG et al. 2021; Yin X et al. 2021; Rebendenne A et al. 2021; Thorne LG et al. 2021). The IFIH1-MAVS-IRF3 signaling axis was necessary for production of type I and III IFNs, but not pro-inflammatory cytokines, in SARS-CoV-2-infected cells (Sampaio NG et al. 2021; Yin X et al. 2021).
Viruses have developed strategies to evade detection by PRRs. Viral RNA replication intermediates derived from SARS-CoV-1 and murine coronavirus mouse hepatitis virus (MHV) were shown to associate with the replicase-transcriptase complex (RTC) bound to double membrane vesicles, which protected viral RNA from host sensors (Stertz et al. 2007; Knoops K et al. 2008; Athmer J et al. 2017). Further, nonstructural protein 15 (nsp15), a highly conserved nidovirus component with endoribonuclease activity, was reported to remove dsRNA species at the site of viral RNA synthesis thus limiting the exposure of viral dsRNA to host dsRNA sensors in the cytosol (Deng X et al. 2017; Deng X & Baker SC 2018). The endoribonuclease activity of nsp15 derived from SARS-CoV-1 and human coronavirus 229E (HCoV229E) involved a Mn2+-dependent, uridylate-specific cleavage of RNAs (Ivanov KA et al. 2004; Bhardwaj K et al. 2004, 2006, 2008). Middle East respiratory syndrome (MERS)-CoV nsp15 and MHV nsp15 acted in conjunction with the viral RTC (Athmer J et al. 2017; Zhang L et al. 2018). In addition, nsp14 of SARS-CoV-1 possesses guanine-N7-methyltransferase activity that can mimic host 5'-cap structure on the viral RNA (Chen Y et al. 2009). Nsp16 of SARS-CoV further modifies this cap with its 2’-O-methyl-transferase activity, allowing the virus to efficiently evade recognition by IFIH1 (MDA5) and DDX58 (RIG-I) (Chen Y et al. 2011; Menachery VD et al. 2014; Daffis S et al. 2010). SARS-CoV-1 with a mutated nsp16 displays reduced virulence that is dependent on IFIH1 sensing (Menachery VD et al. 2014). Mutating nsp16 also attenuates virulence in MERS-CoV and reduces disease severity in infected mice (Menachery VD et al. 2017). Thus, nsp16 is critical to alter the type I IFN-mediated innate antiviral response upon SARS and MERS infections.
Nsp15 derived from SARS‐CoV‐2 shares 88% sequence identity and 95% similarity with its known closest homolog from SARS‐CoV-1 suggesting that both homologs have similar function as potent interferon antagonists (Kim Y et al. 2020). The amino acid sequence alignment of nsp14 and nsp16 from SARS-CoV-2 and of SARS-CoV-1 showed 95 and 93% of sequence identity respectively (Yoshimoto FK 2020). Structural studies suggest that properties and biological functions of SARS-CoV-2 nsp14 and nsp16 could be very similar to these of SARS-CoV-1 (Decroly E et al. 2011; Chen Y et al. 2011; Rosas-Lemus M et al. 2020; Lin S et al. 2020; Viswanathan T et al. 2020).
The Reactome event shows IFIH1-mediated sensing of SARS-CoV-1-derived dsRNA. The event is modulated by virus-encoded enzymes nsp14, nsp15 and nsp16 that modify viral RNAs at the site of viral RNA synthesis to protect the viral RNA from recognition by host immune sensors.
Where:
  SARS-CoV-1 dsRNA intermediates:RTC = any of SARS-CoV-1 5'-poly(U)-gRNA complement (minus strand):RTC, SARS-CoV-1 gRNA:RTC: 5'-poly(U) RNA minus strand
  SARS-CoV-1 5'-poly(U)-gRNA complement (minus strand):RTC = complex of RTC, SARS-CoV-1 5'-poly(U)-gRNA complement (minus strand) (NC_004718.3)
  RTC = complex of nsp16:nsp10, nsp3:nsp4:nsp6, nsp7:nsp8:nsp12:nsp14:nsp10:nsp13:nsp15
  nsp16:nsp10 = complex of nsp10, pp1ab-nsp16 (rep)(6776-7073)
  nsp10 = any of nsp10 (1a), nsp10 (rep)
  nsp3:nsp4:nsp6 = complex of nsp3:nsp4, nsp6
  nsp3:nsp4 = complex of nsp3, nsp4
  nsp4 = any of pp1a-nsp4, pp1ab-nsp4 (rep)(2741-3240) {N-glycosylated residue at 2871}
  pp1a-nsp4: with N-glycosylated residue at 2871
  nsp6 = any of nsp6 (1a), nsp6 (rep)
  nsp7:nsp8:nsp12:nsp14:nsp10:nsp13:nsp15 = complex of nsp7:nsp8:nsp12:nsp14:nsp10:nsp13, nsp15 hexamer
  nsp7:nsp8:nsp12:nsp14:nsp10:nsp13 = complex of nsp7:nsp8:nsp12:nsp14:nsp10, Helicase (rep)(5302-5902)
  nsp7:nsp8:nsp12:nsp14:nsp10 = complex of Minimal RTC, nsp10:nsp14
  Minimal RTC = complex of nsp7:nsp8, nsp12 (rep), Non-structural protein 8
  nsp7:nsp8 = complex of Non-structural protein 8, Non-structural protein 7
  Non-structural protein 8 = any of nsp8 (1a), nsp8 (rep)
  Non-structural protein 7 = any of nsp7 (1a), nsp7 (rep)
  nsp10:nsp14 = complex of pp1ab-nsp14 (rep)(5903-6429), nsp10
  nsp15 hexamer = complex of 6 pp1ab-nsp15 (rep)(6430-6775)
  SARS-CoV-1 5'-poly(U)-gRNA complement (minus strand) (NC_004718.3): with Poly(U) at 29751
  SARS-CoV-1 gRNA:RTC: 5'-poly(U) RNA minus strand = complex of SARS-CoV-1 gRNA:RTC, SARS-CoV-1 nascent genomic 5'-poly(U)-RNA complement (minus strand) (NC_004718.3)
  SARS-CoV-1 gRNA:RTC = complex of RTC, cap-1, polyadenylated SARS coronavirus genomic RNA (plus strand) (NC_004718.3)
  cap-1, polyadenylated SARS coronavirus genomic RNA (plus strand) (NC_004718.3): with 5'-end (N7-methyl 5'-triphospho-guanosine)-(2'-O-methyl-adenosine)(2−) residue at 1, Poly(A) at 29751
  SARS-CoV-1 nascent genomic 5'-poly(U)-RNA complement (minus strand) (NC_004718.3): with Poly(U) at 29751
  MDA5:DAK = complex of IFIH1, TKFC
  SARS-CoV-1 dsRNA intermediates:IFIH1 = complex of IFIH1, SARS-CoV-1 dsRNA intermediates:RTC
References, PMID: 18591409, 19531363, 17600090

Step 26. SARS-CoV-1 8b binds NLRP3
Inputs: 8b + NLRP3
Outputs: 8b:NLRP3
Takes place in: cytosol
Open reading frame 8b (orf8b) of Severe Acute Respiratory Syndrome Coronavirus type 1 (SARS‑CoV‑1) interacts with the leucine rich repeat (LRR) domain of NACHT, LRR and PYD domain‑containing protein 3 (NLRP3) (Shi CS et al. 2019). Viral 8b formed insoluble protein aggregates and co‑localized with NLRP3 and Apoptosis‑associated Speck‑like protein containing a CARD (ASC, PYCARD) in cytosolic dot‑like structures in the human macrophage THP‑1 cells. SARS‑CoV‑1 8b is thought to activate the NLRP3 inflammasome and trigger Interleukin‑1β (IL‑1β) release (Shi CS et al. 2019). In addition, aggregated 8b caused endoplasmic reticulum (ER) and lysosomal stress, which led to the nuclear translocation of transcription factor EB (TFEB) and the upregulation of TFEB target genes involved in lysosomal function such as lysosome‑associated membrane protein 1 (LAMP1) (Shi CS et al. 2019). TFEB is also required for the expression of proinflammatory genes including IL‑1β and tumor necrosis factor (TNF) (reviewed in Nabar NR & Kehrl JH 2017).
Where:
  8b:NLRP3 = complex of 8b, NLRP3
References, PMID: 28656016, 31231549

Step 27. SARS-CoV-1 M protein interacts with TRAF3
Inputs: K63polyUb-TRAF3 [cytosol] + M(1-221) [Golgi membrane]
Outputs: M:K63polyUb-TRAF3 [Golgi membrane]
Severe acute respiratory syndrome coronavirus type 1 (SARS-CoV-1) M protein is a glycosylated structural protein with three transmembrane (TM) domains. M protein predominantly localizes to the Golgi complex and is essential for the assembly of viral particles. SARS-CoV-1 M protein was found to suppress production of type I IFNs in human embryonic kidney 293 cells (HEK293 cells) expressing RIG-I (DDX58), MDA5 (IFIH1), TRAF3, TBK1 and IKKε (IKBKE) proteins (Siu KL et al. 2009; 2014). IFN antagonism was mediated by N-terminal TM1 domain of SARS-CoV-1 M protein (amino acids 1–38), which targets M protein to the Golgi complex (Siu KL et al. 2014). Co-immunoprecipitation analysis revealed that TM1 of M protein interacted with TRAF3, RIG-I (DDX58), TBK1 and IKBKE (Siu KL et al. 2014) in HEK293 expressing tagged proteins (Siu KL et al. 2014). SARS-CoV-1 M protein is thought to prevent the formation of the TRAF3:TANK:TBK1/IKBKE complex and thereby inhibits TBK1/IKBKE-dependent activation of IRF3/IRF7 transcription factors (Siu KL et al. 2009; 2014). The Reactome event shows binding of SARS-CoV-1 M protein to TRAF3. This binding prevents TRAF3 from interacting with downstream effectors TANK, TBK1 and IKBKE (IKKε). However, it remains to be clarified how the Golgi-associated M protein might contribute to the suppression of IRF3/IRF7 activation under the DDX58:MAVS antiviral signaling axis.
Where:
  K63polyUb-TRAF3: with ubiquitinylated lysine
  M:K63polyUb-TRAF3 = complex of K63polyUb-TRAF3, M(1-221)
References, PMID: 24509444, 19380580

Step 28. SARS-CoV-1 nsp1 binds to PPIase
Inputs: PPIase + nsp1
Outputs: PPIase:nsp1
Takes place in: cytosol
Peptidyl-prolyl isomerases (PPIase) function as protein folding chaperones. All five PPIases PPIA, PPIB, PPIG, PPIH, and FKBP1A have been shown to bind to SARS-CoV-1 nonstructural protein 1 (nsp1), significantly activating the Cyclophilin A/NFAT pathway, ultimately enhancing the induction of the IL-2 promoter. The increase of NFAT activation extends to all three major NFAT species, suggesting a potential for induction of broad and systemic cytokine dysregulation by affecting several types of immune cells (Pfefferle et al, 2011; Law et al, 2007).
Where:
  PPIase = any of FKBP1A, PPIA, PPIB, PPIG, PPIH
  nsp1 = any of nsp1 (1a), nsp1 (rep)
  PPIase:nsp1 = complex of PPIase, nsp1
References, PMID: 17035307, 22046132
Follows, from another pathway: nsp1-4 cleaves itself (in Maturation of replicase proteins)

Step 29. SARS-CoV-1 M protein interacts with TBK1/IKBKE
Inputs: TBK1/IKKi:SIKE1 [cytosol] + M(1-221) [Golgi membrane]
Outputs: M:TBK1, IKBKE [Golgi membrane]
Severe acute respiratory syndrome coronavirus type 1 (SARS‑CoV‑1) M protein is a glycosylated structural protein with three transmembrane (TM) domains. M protein predominantly localizes to the Golgi complex and is essential for the assembly of viral particles. SARS‑CoV‑1 M protein suppresses the production of type I IFNs in human embryonic kidney 293 cells (HEK293 cells) expressing RIG‑I (DDX58), MDA5 (IFIH1), TRAF3, TBK1 and IKKε (IKBKE) proteins (Siu KL et al. 2009; 2014). IFN antagonism was mediated by the N‑terminal TM1 domain of M protein (amino acids 1–38), which targets M protein to the Golgi complex (Siu KL et al. 2014). Co‑immunoprecipitation analysis revealed that TM1 of M protein interacted with TRAF3, RIG‑I (DDX58), TBK1 and IKKε (IKBKE) (Siu KL et al. 2014) in HEK293 expressing tagged proteins (Siu KL et al. 2014). SARS‑CoV‑1 M protein is thought to prevent the formation of the TRAF3:TANK:TBK1/IKBKE complex and thereby inhibit TBK1/IKBKE‑dependent activation of IRF3/IRF7 transcription factors downstream of MAVS (Siu KL et al. 2009; 2014). The Reactome event shows binding of SARS‑CoV‑1 M protein to TBK1/IKBKE.
Where:
  TBK1/IKKi:SIKE1 = complex of SIKE1, TBK1, IKBKE
  TBK1, IKBKE = any of IKBKE, TBK1
  M:TBK1, IKBKE = complex of TBK1/IKKi:SIKE1, M(1-221)
References, PMID: 24509444, 19380580

Step 30. SARS-CoV-1 nsp3 deubiquinates K48-linked pUb IkBA
Inputs: K48PolyUb-K21,22-p-S32,36-IkBA:NF-kB complex
Outputs: Ub-K21,22-p-S32,36-IkBA:NF-kB complex + ubiquitin
Takes place in: cytosol
Catalysed by: RTC [double membrane vesicle viral factory outer membrane], K48-linked deubiquitinase activity (active unit: nsp3)
Severe acute respiratory syndrome coronavirus type 1 (SARS-CoV-1) 1a-encoded papain-like protease (PLPro or nsp3) is primarily involved in SARS-CoV replication. In addition, viral nsp3 removes ubiquitin (Ub) and ISG15 proteins from host cell proteins by recognizing a consensus motif LXGG (Lindner HA et al. 2005; Barretto N et al. 2005; Ratia K et al. 2006). Structural and biochemical studies revealed that SARS-CoV-1 nsp3 targets at least two Ub binding sites, S2 and S1, to cleave Lys48-linked polyUb chains on substrates (Békés M et al. 2016). The processing of Lys48-linked polyUb chains from NF-kappa-B inhibitor alpha (NFKBIA or IκBα) in TNF-α-treated HeLa cell lysates by SARS nsp3 led to an increase in di- and monoUb-conjugated forms of NFKBIA (IκBα) (Békés M et al. 2016). Similar results were obtained upon co-expression of NFKBIA and viral nsp3 in human embryonic kidney HEK293 cells (Ratia K et al. 2014). The data suggest that SARS-CoV-1 nsp3 inhibits the nuclear factor kappa B (NFκappaB) activation by delaying 26S proteasome-dependent degradation of ubiquitinated NFKBIA (IκBα).
Where:
  K48PolyUb-K21,22-p-S32,36-IkBA:NF-kB complex = complex of Ub-K21,22-p-S32,S36-NFKBIA, NF-kB complex
  Ub-K21,22-p-S32,S36-NFKBIA: with O-phospho-L-serine at 32, O-phospho-L-serine at 36, ubiquitinylated lysine at 21, ubiquitinylated lysine at 22
  NF-kB complex = complex of NFkB1 p50, RELA
  Ub-K21,22-p-S32,36-IkBA:NF-kB complex = complex of Ub-K21,22-p-S32,S36-NFKBIA, NF-kB complex
  ubiquitin = any of RPS27A(1-76), UBA52(1-76), UBB(1-76), UBB(77-152), UBB(153-228), UBC(1-76), UBC(77-152), UBC(153-228), UBC(229-304), UBC(305-380), UBC(381-456), UBC(457-532), UBC(533-608), UBC(609-684)
References, PMID: 16306591, 16306590, 25764917, 16581910, 24854014, 27164085, 27203180

Participating genes (41): BST2, CASP1, FKBP1A, IFIH1, IKBKE, IRAK2, IRF3, ITCH, KPNA2, KPNB1, MAVS, NFKB1, NFKBIA, NLRP3, NMI, NPIPB3, PCBP2, PPIA, PPIB, PPIG, PPIH, PYCARD, RCAN3, RELA, RIGI, RIPK3, RPS27A, RUNX1, SFTPD, SIKE1, STING1, TBK1, TKFC, TLR7, TOMM70, TRAF3, TRAF6, TRIM25, UBA52, UBB, UBC
Severe acute respiratory syndrome-related coronavirus genes: 1a, 3a, 3b, 6, 7a, 8b, 9b, E, M, N, NC_004718.3, S, rep